EC 4.2.1.92: hydroperoxide dehydratase (BRENDA) (part 2 of 4)
Reaction: (9Z,11E,15Z)-(13S)-hydroperoxyoctadeca-9,11,15-trienoate = (9Z,15Z)-(13S)-12,13-epoxyoctadeca-9,11,15-trienoate + H2O

Protein in Capsicum annuum: green bell pepper variety [Panagakou 2013]; Q39443 (cv. green bell pepper) [Santiago-Gomez 2007]
Natural substrates and products in Capsicum annuum: (9Z,11E,13S)-13-hydroperoxy-9,11-octadecadienoic acid -> hexanal + 12-oxo-9-dodecenoic acid [Santiago-Gomez 2007]
Substrates and products in Capsicum annuum: 13-hydroperoxylinoleic acid -> ? [Panagakou 2013]; (9Z,11E,13S)-13-hydroperoxy-9,11-octadecadienoic acid -> hexanal + 12-oxo-9-dodecenoic acid (13-HPOD) [Santiago-Gomez 2007]
Inhibitors (-) in Capsicum annuum: 13-HPOD substrate is used and a mix of alkyl and alkoxyl radicals is identified which may cause inhibition of the enzymatic activity [Santiago-Gomez 2007]
KM in Capsicum annuum: Michaelis-Menten kinetics [Santiago-Gomez 2007]; 0.009 mM for (9Z,11E,13S)-13-hydroperoxy-9,11-octadecadienoic acid (pH 5.5, 20°C, recombinant His6-tagged enzyme) [Santiago-Gomez 2007]
Specific activity in Capsicum annuum: 2.32 µmol/min/mg (purified recombinant His-tagged enzyme, solubilized with Triton X-100, pH 7.0, 22°C) [Panagakou 2013]; 5.44 µmol/min/mg (purified recombinant His-tagged enzyme, solubilized with dodecyl maltoside, pH 7.0, 22°C) [Panagakou 2013]
Function in Capsicum annuum: physiological function (fatty acid hydroperoxide lyase (HPO lyase) is an enzyme widely found in plants and vegetables. HPO lyase is involved in the biosynthesis of volatile aldehydes and alcohols. It catalyses the breakdown of fatty acid hydroperoxides to generate omega-oxo-acids and aldehydes (C6 or C9 aldehydes) which are used industrially to reconstitute the fresh green odor of fruits and vegetables lost during processing) [Santiago-Gomez 2007]
Localisation in Capsicum annuum: membrane [Panagakou 2013]; chloroplast membrane (membrane-bound) [Santiago-Gomez 2007]
Subunits in Capsicum annuum: secondary structure analysis by circular dichroism, the enzyme consists of 13.53% alpha-helix, 32.73% beta-sheet, 21.76% turn and 31.13% unordered, overview [Panagakou 2013]; x * 57000, recombinant His6-tagged enzyme, SDS-PAGE, x * 55000, native enzyme, SDS-PAGE [Santiago-Gomez 2007]
pH optimum in Capsicum annuum: 7 (assay at) [Panagakou 2013]; 5.5 [Santiago-Gomez 2007]
pH range in Capsicum annuum: 5-8 (activity range, profile overview) [Santiago-Gomez 2007]
Temperature optimum in Capsicum annuum: 22 °C (assay at room temperature) [Panagakou 2013]; 20 °C [Santiago-Gomez 2007]
Temperature range in Capsicum annuum: 10-40 °C (activity range, profile overview) [Santiago-Gomez 2007]
Thermal stability in Capsicum annuum: 10-80 °C (purified enzyme, thermal denaturation at 80°C, unfolding starts at about 40°C) [Panagakou 2013]
Cloning in Capsicum annuum: overexpression of His-tagged enzyme in Escherichia coli membranes [Panagakou 2013]; functional recombinant expression of His6-tagged enzyme in Yarrowia lipolytica strain JMY 861, the enzyme appears after 24 h cultivation at the end of the exponential phase when the yeast is grown on a culture medium containing 10 g/l of olive oil as the sole carbon source, enzyme production method optimization, overview [Santiago-Gomez 2007]
Purification in Capsicum annuum: recombinant His-tagged enzyme from Escherichia coli membranes by solubilization with Triton X-100 or dodecyl maltoside, the latter results in higher enzyme activity, followed by nickel affinity chromatography [Panagakou 2013]; recombinant His6-tagged enzyme from Yarrowia lipolytica strain JMY 861 by solubilization by Triton X-100, nickel affinity chromatography, and ultrafiltration [Santiago-Gomez 2007]
Names used in Capsicum annuum: fatty acid hydroperoxide lyase [Panagakou 2013, Santiago-Gomez 2007]; HPL [Panagakou 2013]; HPO-lyase [Panagakou 2013]; hydroperoxide lyase [Panagakou 2013, Santiago-Gomez 2007]; HPO lyase [Santiago-Gomez 2007]

Protein in Solanum tuberosum: studied in [Brash 2009]; hpl (C7ENW3) [Toporkova 2018]
Natural substrates and products in Solanum tuberosum: (9S,10E,12Z)-9-hydroperoxy-10,12-octadecadienoic acid -> (9S,10S,11S,12Z)-9,10-epoxy-11-hydroxy-12-octadecenoic acid + (9Z)-12-hydroxy-9-dodecenoic acid + ? [Toporkova 2018]; (9S,10E,12Z,15Z)-9-hydroperoxy-10,12,15-octadecatrienoic acid -> (9Z)-12-hydroxy-9-dodecenoic acid + ? [Toporkova 2018]; (9Z,11E,13S)-13-hydroperoxy-9,11-octadecadienoic acid -> (9Z)-12-hydroxy-9-dodecenoic acid + (10E)-12-hydroxy-10-dodecenoic acid + ? [Toporkova 2018]; reaction products are identified and quantified using HPLC chromatography and mass spectrometry, product specifities, overview [Toporkova 2018]
Substrates and products in Solanum tuberosum: no activity with (9Z,11E,13S,15Z)-13-hydroperoxy-9,11,15-octadecatrienoic acid [Toporkova 2018]; reaction products are identified and quantified using HPLC chromatography and mass spectrometry, product specifities, overview. No activity with (9Z,11E,13S,15Z)-13-hydroperoxy-9,11,15-octadecatrienoic acid [Toporkova 2018]
kcat in Solanum tuberosum: 600 s-1 for (9S,10E,12Z,15Z)-9-hydroperoxy-10,12,15-octadecatrienoic acid (pH 7.0, 23°C, recombinant wild-type enzyme) [Toporkova 2018]; 1011.6 s-1 for (9Z,11E,13S)-13-hydroperoxy-9,11-octadecadienoic acid (pH 7.0, 23°C, recombinant wild-type enzyme) [Toporkova 2018]; 1115.9 s-1 for (9S,10E,12Z)-9-hydroperoxy-10,12-octadecadienoic acid (pH 7.0, 23°C, recombinant wild-type enzyme) [Toporkova 2018]
Function in Solanum tuberosum: physiological function (plays a role in jasmonate biosynthesis) [Brash 2009]; evolution (hydroxyperoxide lyases belong to the CYP74C subfamily of fatty acid hydroperoxide transforming enzymes, unrooted phylogenetic tree of CYP74 family with special emphasis to CYP74C subfamily, overview) [Toporkova 2018]; three-dimensional modelling of CYP74s and structure comparisons [Toporkova 2018]
Variants in Solanum tuberosum: L93F/G283A (site-directed mutagenesis, the mutant shows altered substrate specificity and increased activity compared to the wild-type enzyme) [Toporkova 2018]; L97F (site-directed mutagenesis, the mutant shows altered substrate specificity and decreased activity compared to the wild-type enzyme) [Toporkova 2018]; L98F/A287G (site-directed mutagenesis, the mutant shows altered substrate specificity and increased activity compared to the wild-type enzyme) [Toporkova 2018]; reaction products are identified and quantified using HPLC chromatography and mass spectrometry. All three mutant forms preferentially utilise (9S,10E,12Z)-9-hydroperoxy-10,12-octadecadienoic acid. Multiple mutations of the hydroperoxide-binding domain leading to the TCFNSF motif virtually did not alter the specificity of catalysis compared to the wild-type enzyme. Conversely, the L97F variant offers good allene oxide synthase (AOS) activity with (9S,10E,12Z)-9-hydroperoxy-10,12-octadecadienoic acid (9-HPOD) [Toporkova 2018]
Subunits in Solanum tuberosum: three-dimensional modelling of CYP74s and structure comparisons [Toporkova 2018]
pH optimum in Solanum tuberosum: 7 (assay at, the reaction mixture acidifies to pH 6.0) [Toporkova 2018]
Temperature optimum in Solanum tuberosum: 23 °C (assay at) [Toporkova 2018]
Cloning in Solanum tuberosum: CYP74C4_ST gene, sequence comparisons and phylogenetic analysis, recombinant expression of His-tagged wild-type enzyme in Escherichia coli strain BL21(DE3)pLysS [Toporkova 2018]
Purification in Solanum tuberosum: recombinant His-tagged wild-type enzyme from Escherichia coli strain BL21(DE3)pLysS by nickel affinity chromatography [Toporkova 2018]
Names used in Solanum tuberosum: allene oxide synthase [Brash 2009]; AOS [Brash 2009]; CYP74c [Brash 2009]; CYP74C4_ST [Toporkova 2018]; fatty acid hydroperoxide lyase (UniProt) [Toporkova 2018]; HPL [Toporkova 2018]; hydroperoxide lyase [Toporkova 2018]

Protein in Medicago truncatula: MTR_4g068550 (Q7X9B3) [Toporkova 2018]
Natural substrates and products in Medicago truncatula: (9S,10E,12Z)-9-hydroperoxy-10,12-octadecadienoic acid -> (9S,10S,11S,12Z)-9,10-epoxy-11-hydroxy-12-octadecenoic acid + (9Z)-12-hydroxy-9-dodecenoic acid + ? [Toporkova 2018]; (9S,10E,12Z,15Z)-9-hydroperoxy-10,12,15-octadecatrienoic acid -> 9-hydroxynonanoic acid + (9Z)-12-hydroxy-9-dodecenoic acid + ? [Toporkova 2018]; (9Z,11E,13S)-13-hydroperoxy-9,11-octadecadienoic acid -> 11-hydroxy-12,13-epoxy-9-octadecenoic acid + 9-hydroxy-12,13-epoxy-10-octadecenoic acid + (9Z)-12-hydroxy-9-dodecenoic acid + (10E)-12-hydroxy-10-dodecenoic acid + ? [Toporkova 2018]; (9Z,11E,13S,15Z)-13-hydroperoxy-9,11,15-octadecatrienoic acid -> (9Z)-12-hydroxy-9-dodecenoic acid + (10E)-12-hydroxy-10-dodecenoic acid + ? [Toporkova 2018]; reaction products are identified and quantified using HPLC chromatography and mass spectrometry, product specifities, overview [Toporkova 2018]
kcat in Medicago truncatula: 187.1 s-1 for (9Z,11E,13S,15Z)-13-hydroperoxy-9,11,15-octadecatrienoic acid (pH 7.0, 23°C, recombinant mutant L97F/TCFNSF enzyme) [Toporkova 2018]; 471.4 s-1 for (9Z,11E,13S)-13-hydroperoxy-9,11-octadecadienoic acid (pH 7.0, 23°C, recombinant mutant L97F/TCFNSF enzyme) [Toporkova 2018]; 550 s-1 for (9S,10E,12Z,15Z)-9-hydroperoxy-10,12,15-octadecatrienoic acid (pH 7.0, 23°C, recombinant mutant L97F/TCFNSF enzyme) [Toporkova 2018]; 571.4 s-1 for (9S,10E,12Z)-9-hydroperoxy-10,12-octadecadienoic acid (pH 7.0, 23°C, recombinant mutant L97F/TCFNSF enzyme) [Toporkova 2018]; 768.9 s-1 for (9Z,11E,13S,15Z)-13-hydroperoxy-9,11,15-octadecatrienoic acid (pH 7.0, 23°C, recombinant wild-type enzyme) [Toporkova 2018]; 773.3 s-1 for (9S,10E,12Z)-9-hydroperoxy-10,12-octadecadienoic acid (pH 7.0, 23°C, recombinant wild-type enzyme) [Toporkova 2018]; 867.7 s-1 for (9S,10E,12Z,15Z)-9-hydroperoxy-10,12,15-octadecatrienoic acid (pH 7.0, 23°C, recombinant wild-type enzyme) [Toporkova 2018]; 913.3 s-1 for (9Z,11E,13S)-13-hydroperoxy-9,11-octadecadienoic acid (pH 7.0, 23°C, recombinant wild-type enzyme) [Toporkova 2018]
Function in Medicago truncatula: evolution (hydroxyperoxide lyases belong to the CYP74C subfamily of fatty acid hydroperoxide transforming enzymes, unrooted phylogenetic tree of CYP74 family with special emphasis to CYP74C subfamily, overview) [Toporkova 2018]; malfunction (the mutant enzyme preferentially utilises 9-hydroperoxylinoleic acid. Multiple mutations of the hydroperoxide-binding domain leading to the TCFNSF motif virtually do not alter the specificity of catalysis compared to the wild-type enzyme. Conversely, the L97F variant offers good allene oxide synthase (AOS) activity with 9-hydroperoxylinoleic acid (9-HPOD)) [Toporkova 2018]
Variants in Medicago truncatula: L97F (site-directed mutagenesis, L97F/TCFNSF, multiple mutations of the hydroperoxide-binding domain leading to the TCFNSF motif virtually do not alter the specificity of catalysis compared to the wild-type enzyme. Conversely, the L97F variant offers good allene oxide synthase (AOS) activity with (9S,10E,12Z)-9-hydroperoxy-10,12-octadecadienoic acid (9-HPOD). The mutant form preferentially utilise (9S,10E,12Z)-9-hydroperoxy-10,12-octadecadienoic acid) [Toporkova 2018]; reaction products are identified and quantified using HPLC chromatography and mass spectrometry [Toporkova 2018]
Subunits in Medicago truncatula: three-dimensional modelling of CYP74s and structure comparisons [Toporkova 2018]
pH optimum in Medicago truncatula: 7 (assay at, the reaction mixture acidifies to pH 6.0) [Toporkova 2018]
Temperature optimum in Medicago truncatula: 23 °C (assay at) [Toporkova 2018]
Cloning in Medicago truncatula: CYP74C13_MT gene, sequence comparisons and phylogenetic analysis, recombinant expression of His-tagged wild-type and mutant enzymes in Escherichia coli strain Rosetta-gami(DE3)pLysS B [Toporkova 2018]
Purification in Medicago truncatula: recombinant His-tagged wild-type and mutant enzymes from Escherichia coli strain Rosetta-gami(DE3)pLysS B by nickel affinity chromatography [Toporkova 2018]
Names used in Medicago truncatula: 9/13 hydroperoxide lyase [Toporkova 2018]; CYP74C13_MT [Toporkova 2018]; fatty acid hydroperoxide lyase (UniProt) [Toporkova 2018]; HPL [Toporkova 2018]; HPL1 [Toporkova 2018]; hydroperoxide lyase [Toporkova 2018]; MtrunA17_Chr4g0034141 [Toporkova 2018]

Protein in Cucumis melo: gene CmHPL [Huang 2012]; HPL (Q93XR3) [Toporkova 2018]
Natural substrates and products in Cucumis melo: (9S,10E,12Z)-9-hydroperoxy-10,12-octadecadienoic acid -> (9S,10S,11S,12Z)-9,10-epoxy-11-hydroxy-12-octadecenoic acid + 9-hydroxy-10-oxo-12-octadecenoic acid + (9Z)-12-hydroxy-9-dodecenoic acid + H2O + ? [Toporkova 2018]; (9S,10E,12Z,15Z)-9-hydroperoxy-10,12,15-octadecatrienoic acid -> (9Z)-12-hydroxy-9-dodecenoic acid + ? [Toporkova 2018]; (9Z,11E,13S)-13-hydroperoxy-9,11-octadecadienoic acid -> 11-hydroxy-12,13-epoxy-9-octadecenoic acid + 9-hydroxy-12,13-epoxy-10-octadecenoic acid + (9Z)-12-hydroxy-9-dodecenoic acid + (10E)-12-hydroxy-10-dodecenoic acid + ? [Toporkova 2018]; (9Z,11E,13S,15Z)-13-hydroperoxy-9,11,15-octadecatrienoic acid -> (9Z)-12-hydroxy-9-dodecenoic acid + (10E)-12-hydroxy-10-dodecenoic acid + ? [Toporkova 2018]; reaction products are identified and quantified using HPLC chromatography and mass spectrometry, product specificities, overview [Toporkova 2018]
Substrates and products in Cucumis melo: (9S)-hydroperoxy-(10E,12Z)-octadecadienoic acid -> 9-oxononanoic acid + (3Z)-nonenal [Huang 2012]; reaction products are identified and quantified using HPLC chromatography and mass spectrometry, product specifities, overview. No activity with (9Z,11E,13S,15Z)-13-hydroperoxy-9,11,15-octadecatrienoic acid [Toporkova 2018]
Function in Cucumis melo: evolution (hydroxyperoxide lyases belong to the CYP74C subfamily of fatty acid hydroperoxide transforming enzymes, unrooted phylogenetic tree of CYP74 family with special emphasis to CYP74C subfamily, overview) [Toporkova 2018]; three-dimensional modelling of CYP74s and structure comparisons [Toporkova 2018]
Subunits in Cucumis melo: three-dimensional modelling of CYP74s and structure comparisons [Toporkova 2018]
pH optimum in Cucumis melo: 7 (assay at, the reaction mixture acidifies to pH 6.0) [Toporkova 2018]
Temperature optimum in Cucumis melo: 23 °C (assay at) [Toporkova 2018]
Cloning in Cucumis melo: gene CmHPL, expression in Nicotiana benthamiana leaves via infiltration method with a aviral vector, real-time PCR expression analysis over 10 days after infiltration with increase of C-9 aldehyde production, overview [Huang 2012]; sequence comparisons and phylogenetic analysis, recombinant expression of His-tagged enzyme in Escherichia coli strain BL21(DE3)pLysS [Toporkova 2018]
Purification in Cucumis melo: recombinant His-tagged enzyme from Escherichia coli strain BL21(DE3)pLysS by nickel affinity chromatography [Toporkova 2018]
Application in Cucumis melo: food industry (the enzyme produces aldehydes that are used as flavours in foods and beverages) [Huang 2012]
Names used in Cucumis melo: CmHPL [Huang 2012, Toporkova 2018]; hydroperoxide lyase [Huang 2012, Toporkova 2018]; CYP74C2 [Toporkova 2018]; fatty acid 9-hydroperoxide lyase (UniProt) [Toporkova 2018]; HPL [Toporkova 2018]

Protein in Camellia sinensis: studied in [Deng 2016]; G4VV60 [Ono 2016]
Natural substrates and products in Camellia sinensis: (9Z,11E,13S)-13-hydroperoxy-9,11-octadecadienoic acid -> hexanal + 12-oxo-9-dodecenoic acid [Ono 2016]; (9Z,11E,13S,15Z)-13-hydroperoxy-9,11,15-octadecatrienoic acid -> (Z)-3-hexenal + 12-oxo-9-dodecenoic acid [Ono 2016]
Substrates and products in Camellia sinensis: the recombinant enzyme (encoded by gene CYP74B24) produces (Z)-3-hexenal from 13-HPOT with the optimal pH 6.0 in vitro [Ono 2016]
Specific activity in Camellia sinensis: 0.2 µmol/min/mg (purified recombinant enzyme, pH and temperature not specified in the publication) [Deng 2016]
Function in Camellia sinensis: physiological function (hydroperoxide lyase (HPL) is the major enzyme in the biosynthesis of natural volatile aldehydes and alcohols in plants. The enzyme is important for defense against insects in tea plants) [Deng 2016]; metabolism (HPL-mediated GLV metabolism in tea plant, overview) [Ono 2016]; physiological function (green leaf volatiles (GLVs) are C6-aliphatic aldehydes/alcohols/acetates, and biosynthesized from the central precursor fatty acid 13-hydroperoxides by 13-hydroperoxide lyases (HPLs) in various plant species. While GLVs have been implicated as defense compounds in plants, GLVs give characteristic grassy note to a bouquet of aroma in green tea, which is manufactured from young leaves of Camellia sinensis. Gene CYP74B24 encodes tea HPL enzyme. Constitutive expression of CYP74B24 gene in intact tea leaves might account for low but substantial and constitutive formation of a subset of GLVs, some of which are stored as glycosides) [Ono 2016]
Expression in Camellia sinensis: up-regulated (CsHPL is strongly upregulated in tea plants after Ectropis obliqua pathogen attack) [Deng 2016]; up-regulated (after mechanical wounding, the enzyme activity and amounts of volatiles increase significantly. Formation of (Z)-3-hexenal is rapidly but transiently enhanced after wounding, and only a trace amount is detected after 10 min of wounding. 4-Oxo-(E)-2-hexenal, which was an oxidation product of (Z)-3-hexenal, is also formed quickly after wounding) [Ono 2016]
Source tissue in Camellia sinensis: leaf [Deng 2016]; leaf (constitutive expression of CYP74B24 gene in intact tea leaves) [Ono 2016]
Subunits in Camellia sinensis: x * 60000, recombinant His-tagged enzyme, SDS-PAGE [Deng 2016]
pH optimum in Camellia sinensis: 6 (recombinant enzyme) [Ono 2016]
Temperature optimum in Camellia sinensis: 25 °C (assay at) [Ono 2016]
Cloning in Camellia sinensis: a unique cDNA fragment is isolated by suppressive subtractive hybridization (SSH) from a tea plant subjected to herbivory by tea geometrid Ectropis obliqua, a full-length cDNA is acquired by RACE, DNA and amino acid sequence determination and analysis, recombinant expression of His-tagged enzyme in Escherichia coli strain Rosetta (DE3), quantitative RT-PCR expression analysis [Deng 2016]; gene CYP74B24, three HPL-related genes from Camellia sinensis are identified via RNA-sequencing in silico, gene CYP74B24 encodes a functional tea HPL enzyme, recombinant expression of CYP74B24 protein in Escherichia coli [Ono 2016]
Names used in Camellia sinensis: CsHPL [Deng 2016]; HPL [Deng 2016]; hydroperoxide lyase [Deng 2016, Ono 2016]; 13HPL [Ono 2016]; CYP74B24 [Ono 2016]

Protein in Gaeumannomyces graminis: enzyme additionally has dioxygenase activity [Su 1998]; studied in [Brodowsky 1994, Su 1995, Hamberg 1994, Hamberg 1995]; Q8X151 (var. avenae) [Cristea 2006]
Reaction and mechanism in Gaeumannomyces graminis: (9Z,11E,15Z)-(13S)-hydroperoxyoctadeca-9,11,15-trienoate = (9Z,15Z)-(13S)-12,13-epoxyoctadeca-9,11,15-trienoate + H2O (mechanism) [Su 1998, Hamberg 1995]
Substrates and products in Gaeumannomyces graminis: (8R)-hydroperoxy-(9Z,12Z)-octadecadienoic acid -> (7S,8S)-dihydroxy-(9Z,12Z)-octadecadienoic acid + H2O [Su 1998, Brodowsky 1994, Su 1995]; (8R)-hydroperoxy-(9Z,12Z)-octadecadienoic acid -> (7S,8S)-dihydroxy-(9Z,12Z)-octadecadienoic acid + H2O (stereospecific elimination of the pro-S hydrogen from C-7 and intramolecular suprafacial insertion of oxygen at C-7 with retention of the absolute configuration at C-7) [Hamberg 1994]; overview on substrates, configurations and mechanism [Hamberg 1995]; (13R)-hydroperoxylinolenic acid -> 13-ketolinolenic acid + threo-11-hydroxy-(12R,13R)-epoxy-(9Z,15Z)-octadecadienoic acid + erythro-11-hydroxy-(12R,13R)-epoxy-(9Z,15Z)-octadecadienoic acid (the G316A mutant converts (13R)-hydroperoxylinolenic acid to 13-ketolinolenic acid (with an apparent Km of 0.01 mM) and to epoxyalcohols viz. erythro- and threo-11-hydroxy-(12R,13R)-epoxy-(9Z,15Z)-octadecadienoic acids and one of the corresponding cis-epoxides as major products) [Cristea 2006]; heptadecatrienoic acid -> 12-hydroperoxyheptadecatrienoic acid + (8Z,10S,11Z,14Z)-10-hydroperoxyheptadeca-8,11,14-trienoic acid (the G316A mutant transforms 17:3n-3 to both 12-hydroperoxyheptadecatrienoic acid (about 93%) and 10-hydroperoxyheptadecatrienoic acid (7%)) [Cristea 2006]; linoleic acid -> ? (Mn-LO G316A metabolizeS 18:2n-6 to (11S)-hydroperoxyoctadecadienoic acid and (13R)-hydroperoxyoctadecadienoic acid in approximately the same relative amounts as the native enzyme, and (13R)-hydroperoxyoctadecadienoic acid accumulates as the end product) [Cristea 2006]; linolenic acid -> (13R)-hydroperoxyoctadecatrienoic acid + (11S)-hydroperoxyoctadecatrienoic acid (Mn-LO G316A metabolizes 18:3n-3 to (13R)-hydroperoxyoctadecatrienoic acid and (11S)-hydroperoxyoctadecatrienoic acid) [Cristea 2006]; catalytic properties of Mn-LO and the G316A mutant with heptadecatrienic acid, 18:2n-6, octadecatrienoic acid, and nonadecatrienoic acid as substrates: increasing the fatty acid chain length from C17 to C19 shifts the oxygenation by Mn-LO from the n-6 toward the n-8 carbon. The G316A mutant increases the oxygenation at the n-8 carbon of 17:3n-3 and at the n-10 carbon of the C17 and C18 fatty acids (from 12% to 711%). The most striking effect of the G316A mutant is a 2fold, 7fold, and 15fold increase in transformation of the n-6 hydroperoxides of 19:3n-3, 18:3n-3, and 17:3n-3, respectively, to keto fatty acids and epoxyalcohols. The n-3 double bond is essential. Both oxygen atoms are retained in the epoxyalcohols. (R)-Hydroperoxides at n-6 of C17:3, 18:3, and 19:3 are transformed 5times faster than (S)-stereoisomers [Cristea 2006]
Cofactors in Gaeumannomyces graminis: heme (ferric heme iron) [Su 1998]
Localisation in Gaeumannomyces graminis: microsome [Su 1995]
Source tissue in Gaeumannomyces graminis: mycelium [Su 1995]
Variants in Gaeumannomyces graminis: G316A (the G316A mutant increases the oxygenation at the n-8 carbon of 17:3n-3 and at the n-10 carbon of the C17 and C18 fatty acids (from 12% to 711%). The most striking effect of the G316A mutant is a 2-, 7-, and 15-fold increase in transformation of the n-6 hydroperoxides of 19:3n-3, 18:3n-3, and 17:3n-3, respectively, to keto fatty acids and epoxyalcohols. G316A mutant augments the hydroperoxide isomerase activity by positioning the hydroperoxy group at the n-6 carbon of n-3 fatty acids closer to the reduced catalytic metal) [Cristea 2006]; G316S (inactive mutant enzyme) [Cristea 2006]; G316T (inactive mutant enzyme) [Cristea 2006]; G316V (inactivfe mutant enzyme) [Cristea 2006]
pH optimum in Gaeumannomyces graminis: 7-10 [Su 1995]
Cloning in Gaeumannomyces graminis: expression in Pichia pastoris [Cristea 2006]
Names used in Gaeumannomyces graminis: Mn-LO [Cristea 2006]

Protein in Glycine max: HPL (M4WFN0) [Toporkova 2018]
Natural substrates and products in Glycine max: (9S,10E,12Z)-9-hydroperoxy-10,12-octadecadienoic acid -> (9S,10S,11S,12Z)-9,10-epoxy-11-hydroxy-12-octadecenoic acid + (9Z)-12-hydroxy-9-dodecenoic acid + ? [Toporkova 2018]; (9S,10E,12Z,15Z)-9-hydroperoxy-10,12,15-octadecatrienoic acid -> 9-hydroxynonanoic acid + (9Z)-12-hydroxy-9-dodecenoic acid + ? [Toporkova 2018]; (9Z,11E,13S)-13-hydroperoxy-9,11-octadecadienoic acid -> 11-hydroxy-12,13-epoxy-9-octadecenoic acid + 9-hydroxy-12,13-epoxy-10-octadecenoic acid + (9Z)-12-hydroxy-9-dodecenoic acid + (10E)-12-hydroxy-10-dodecenoic acid + ? [Toporkova 2018]; (9Z,11E,13S,15Z)-13-hydroperoxy-9,11,15-octadecatrienoic acid -> (9Z)-12-hydroxy-9-dodecenoic acid + (10E)-12-hydroxy-10-dodecenoic acid + ? [Toporkova 2018]; reaction products are identified and quantified using HPLC chromatography and mass spectrometry, product specifities, overview [Toporkova 2018]
kcat in Glycine max: 173.8 s-1 for (9S,10E,12Z,15Z)-9-hydroperoxy-10,12,15-octadecatrienoic acid (pH 7.0, 23°C, recombinant wild-type enzyme) [Toporkova 2018]; 228.6 s-1 for (9S,10E,12Z)-9-hydroperoxy-10,12-octadecadienoic acid (pH 7.0, 23°C, recombinant wild-type enzyme) [Toporkova 2018]; 290 s-1 for (9Z,11E,13S)-13-hydroperoxy-9,11-octadecadienoic acid (pH 7.0, 23°C, recombinant wild-type enzyme) [Toporkova 2018]
Function in Glycine max: evolution (hydroxyperoxide lyases belong to the CYP74C subfamily of fatty acid hydroperoxide transforming enzymes, unrooted phylogenetic tree of CYP74 family with special emphasis to CYP74C subfamily, overview) [Toporkova 2018]; three-dimensional modelling of CYP74s and structure comparisons [Toporkova 2018]
Subunits in Glycine max: three-dimensional modelling of CYP74s and structure comparisons [Toporkova 2018]
pH optimum in Glycine max: 7 (assay at, the reaction mixture acidifies to pH 6.0) [Toporkova 2018]
Temperature optimum in Glycine max: 23 °C (assay at) [Toporkova 2018]
Cloning in Glycine max: CYP74C13_MT gene, sequence comparisons and phylogenetic analysis, recombinant expression of His-tagged enzyme in Escherichia coli strain Rosetta-gami(DE3)pLysS B [Toporkova 2018]
Purification in Glycine max: recombinant His-tagged wild-type enzyme from Escherichia coli strain Rosetta-gami(DE3)pLysS B by nickel affinity chromatography [Toporkova 2018]
Names used in Glycine max: CYP74C13_GM [Toporkova 2018]; HPL [Toporkova 2018]; hydroperoxide lyase [Toporkova 2018]

Protein in Zea mays: studied in [Hamberg 1988, Hamberg 1987, Gardner 1979, Grossman 1983, Brash 2009]
Natural substrates and products in Zea mays: (13S)-hydroperoxy-(9Z,11E)-octadecadienoic acid -> (12,13S)-oxido-(9Z,11)-octadecadienoic acid + H2O [Hamberg 1987, Grossman 1983]
Substrates and products in Zea mays: (13S)-hydroperoxy-(9Z,11E,15Z)-octadecatrienoic acid -> (12,13S)-epoxy-(9Z,11,15Z)-octadecatrienoic acid + H2O (product: 12-oxo-13-hydroxy-(9Z,15Z)-octadecadienoic acid + 12-oxo-(10,15Z)-phytodienoic acid, formed by spontaneous chemical or enzyme-catalyzed cyclization) [Hamberg 1988]; (13S)-hydroperoxy-(9Z,11E)-octadecadienoic acid -> (12S,13S)-oxido-(9Z,11)-octadecadienoic acid + H2O (product: spontaneous hydrolysis to 12-keto-13-hydroxy-(9Z)-octadecenoic acid (72% 13(R) and 28% 13(S))) [Hamberg 1987]; (9S)-hydroperoxy-(10E,12Z)-octadecadienoic acid -> 10-oxo-(9R)-hydroxy-cis-12-octadecadienoic acid + H2O (product: in presence of linoleate the product is (9R)-linoleoyloxy-10-oxo-cis-12-octadecenoic acid) [Gardner 1979]; (13S)-hydroperoxy-(9Z,11E)-octadecadienoic acid -> (12S,13S)-oxido-(9Z,11)-octadecadienoic acid + H2O [Grossman 1983]; (9S)-hydroperoxy-(10E,12Z)-octadecadienoic acid -> 10-oxo-(9R)-hydroxy-cis-12-octadecadienoic acid + H2O [Grossman 1983]
Inhibitors (-) in Zea mays: CH3HgI [Grossman 1983]; Cu2+ (CuCl2) [Grossman 1983]; iodoacetic acid [Grossman 1983]; p-chloromercuribenzoate [Grossman 1983]
Function in Zea mays: physiological function (plays a role in jasmonate biosynthesis) [Brash 2009]
Source tissue in Zea mays: germ [Hamberg 1987, Gardner 1979]
pH optimum in Zea mays: 6.5 [Grossman 1983]
Names used in Zea mays: allene oxide synthase [Brash 2009]; AOS [Brash 2009]; CYP74A [Brash 2009]

Protein in Fusarium oxysporum: F9F4K7 (gene FOXB_01332) [Hoffmann 2013b]
Natural substrates and products in Fusarium oxysporum: (9S)-hydroperoxy-(10E,12Z)-octadecadienoic acid -> (9S,10)-epoxy-(10Z,12Z)-octadecadienoic acid + H2O (recombinant FOXB_01332 oxidizes 18:2n-6 to (9S)-hydroperoxy-(10E,12Z)-octadecadienoic acid by hydrogen abstraction and antarafacial insertion of molecular oxygen and sequentially to an allene oxide, (9S,10)-epoxy-(10Z,12Z)-octadecadienoic acid, which gives nonenzymatic hydrolysis products alpha- and gamma-ketols) [Hoffmann 2013b]; FOXB_01332 is a linoleate 9-dioxygenase with homology to animal heme peroxidases and a 9-dioxygenase-allene oxide synthase fusion protein [Hoffmann 2013b]
Substrates and products in Fusarium oxysporum: (9S)-hydroperoxy-(10E,12Z)-octadecadienoic acid -> (9S,10)-10-epoxy-(10Z,12Z)-octadecadienoic acid + H2O (recombinant FOXB_01332 oxidizes 18:2n-6 to (9S)-hydroperoxy-10(E),12(Z)-octadecadienoic acid by hydrogen abstraction and antarafacial insertion of molecular oxygen and sequentially to an allene oxide, (90S)-(10)-epoxy-10,12(Z)-octadecadienoic acid, which gives nonenzymatic hydrolysis products alpha- and gamma-ketols) [Hoffmann 2013b]; (9S)-hydroperoxy-(10E,12Z,15Z)-octadecatrienoic acid -> (9S,10)-epoxy-(10Z,12Z,15Z)-octadecatrienoic acid + H2O [Hoffmann 2013b]; (9Z,11E,13R)-13-hydroperoxyoctadeca-9,11-dienoic acid -> 11-hydroxy-12(13)-epoxy-octadecadienoic acid + 9-hydroxy-12(13)-epoxy-octadecadienoic acid + H2O [Hoffmann 2013b]; 13-hydroperoxy-(10E,12Z)-octadecadienoic acid -> 11-hydroxy-12(13)-epoxy-octadecadienoic acid + 9-hydroxy-12(13)-epoxy-octadecadienoic acid + H2O [Hoffmann 2013b]; (9S)-dioxygenase-allene oxide synthase converts 9S-hydroperoxyoctadecadienoic acid to alpha- and gamma-ketols, likely formed by hydrolysis of (9S,10)-(10)-epoxy-(10Z,12Z)-octadecadienoic acid, along with small amounts of epoxy alcohols. The (9R)-hydroperoxyoctadecadienoic acid preparation contains a few percent (9S)-hydroperoxyoctadecadienoic acid, and only the latter is apparently transformed to an alpha-ketol by (9S)-dioxygenase-allene oxide synthase. (13S)-hydroperoxyoctadecadienoic acid, (13S)-hydroxy-(10E,12Z,15Z)-octadecatrienoicacid, (13R)-hydroperoxyoctadecadienoic acid, and (13R)-hydroxy-(10E,12Z,15Z)-octadecatrienoicacid are not transformed to detectable amounts of allene oxides/alpha-ketols, but variable amounts of epoxy alcohols accumulate, mass spectrometric analysis of products, substrate specificity, overview [Hoffmann 2013b]
Function in Fusarium oxysporum: evolution (FOXB_01332 is a linoleate 9-DOX with homology to animal heme peroxidases and a 9-dioxygenase-allene oxide synthase fusion protein. The conserved Tyr-(His/Arg)-Trp-His motif contains a Phe instead of the catalytic Tyr residue, which is oxidized by the heme to a radical that performs the hydrogen abstraction of LDS and COX, the replacement of Phe 416 with Trp does not affect the product profile of FOXB_01332) [Hoffmann 2013b]; the acid-alcohol pair Glu946-Ser949 lacks catalytic importance for the allene oxide synthase activity [Hoffmann 2013b]
Variants in Fusarium oxysporum: E946V (site-directed mutagenesis, mutant Glu946Val oxidized 18:2n-6 as the native enzyme with formation of the alpha-ketol as the main product after 30 min) [Hoffmann 2013b]; F416W (site-directed mutagenesis, the catalytic residue mutant shows an unaltered product profile compared to the wild-type enzyme) [Hoffmann 2013b]; N921V (site-directed mutagenesis, the mutant shows activity similar to the wild-type enzyme) [Hoffmann 2013b]; S949A (site-directed mutagenesis, the mutant also forms alpha-ketol like the native enzyme) [Hoffmann 2013b]
Cloning in Fusarium oxysporum: gene FOXB_01332, phylogenetic tree, expression of wild-type and mutant enzymes [Hoffmann 2013b]
Names used in Fusarium oxysporum: 9S-DOX-AOS [Hoffmann 2013b]; FOXB_01332 [Hoffmann 2013b]

References:
[Hamberg 1988] Hamberg, M. Biosynthesis of 12-oxo-10,15(Z)-phytodienoic acid: identification of an allene oxide cyclase (1988), Biochem. Biophys. Res. Commun., 156, 543-550.
[Su 1998] Su, C.; Sahlin, M.; Oliw, E.H. A protein radical and ferryl intermediates are generated by linoleate diol synthase, a ferric hemeprotein with dioxygenase and hydroperoxide isomerase activities (1998), J. Biol. Chem., 273, 20744-20751.
[Brodowsky 1994] Brodowsky, I.D.; Hamberg, M.; Oliw, E.H. BW A4C and other hydroxamic acids are potent inhibitors of linoleic acid 8R-dioxygenase of the fungus Gaeumannomyces graminis (1994), Eur. J. Pharmacol., 254, 43-47.
[Su 1995] Su, C.; Brodowsky, I.D.; Oliw, E.H. Studies on linoleic acid 8R-dioxygenase and hydroperoxide isomerase of the fungus Gaeumannomyces graminis (1995), Lipids, 30, 43-50.
[Hamberg 1994] Hamberg, M.; Zhang, L.Y.; Brodowsky, I.D.; Oliw, E.H. Sequential oxygenation of linoleic acid in the fungus Gaeumannomyces graminis: Stereochemistry of dioxygenase and hydroperoxide isomerase reactions (1994), Arch. Biochem. Biophys., 309, 77-80.
[Hamberg 1987] Hamberg, M. Mechanism of corn hydroperoxide isomerase: detection of 12,13(S)-oxido-9(Z),11-octadecanoic acid (1987), Biochim. Biophys. Acta, 920, 76-84.
[Gardner 1979] Gardner, H.W. Stereospecificity of linoleic acid hydroperoxide isomerase from corn germ (1979), Lipids, 14, 208-211.
[Grossman 1983] Grossman, S.; Bergman, M.; Sofer, Y. Purification and partial characterization of eggplant linoleate hydroperoxide isomerase (1983), Biochim. Biophys. Acta, 752, 65-72.
[Hamberg 1995] Hamberg, M. Hydroperoxide isomerases (1995), J. Lipid Mediat. Cell Signal., 12, 283-292.
[Cristea 2006] Cristea, M.; Oliw, E.H. A G316A mutation of manganese lipoxygenase augments hydroperoxide isomerase activity: mechanism of biosynthesis of epoxyalcohols (2006), J. Biol. Chem., 281, 17612-17623.
[Brash 2009] Brash, A. Mechanistic aspects of CYP74 allene oxide synthases and related cytochrome P450 enzymes (2009), Phytochemistry, 70, 1522-1531.
[Hoffmann 2013b] Hoffmann, I.; Oliw, E.H. Discovery of a linoleate 9S-dioxygenase and an allene oxide synthase in a fusion protein of Fusarium oxysporum (2013), J. Lipid Res., 54, 3471-3480.
[Huang 2012] Huang, F.C.; Schwab, W. Overexpression of hydroperoxide lyase, peroxygenase and epoxide hydrolase in tobacco for the biotechnological production of flavours and polymer precursors (2012), Plant Biotechnol. J., 10, 1099-1109.
[Panagakou 2013] Panagakou, I.; Touloupakis, E.; Ghanotakis, D.F. Structural characterization of hydroperoxide lyase in dodecyl maltoside by using circular dichroism (2013), Protein J., 32, 1-6.
[Toporkova 2018] Toporkova, Y.Y.; Gorina, S.S.; Bessolitsyna, E.K.; Smirnova, E.O.; Fatykhova, V.S.; Bruehlmann, F.; Ilyina, T.M.; Mukhtarova, L.S.; Grechkin, A.N. Double function hydroperoxide lyases/epoxyalcohol synthases (CYP74C) of higher plants identification and conversion into allene oxide synthases by site-directed mutagenesis (2018), Biochim. Biophys. Acta, 1863, 369-378 .
[Santiago-Gomez 2007] Santiago-Gomez, P.M.; Vergely, C.; Policar, C.; Nicaud, J.-M.; Belin, J.-M.; Rochette, L.; Husson, F. Characterization of purified green bell pepper hydroperoxide lyase expressed by Yarrowia lipolytica radicals detection during catalysis (2007), Enzyme Microb. Technol., 41, 13-18 .
[Deng 2016] Deng, W.W.; Wu, Y.L.; Li, Y.Y.; Tan, Z.; Wei, C.L. Molecular Cloning and characterization of hydroperoxide lyase gene in the leaves of tea plant (Camellia sinensis) (2016), J. Agric. Food Chem., 64, 1770-1776 .
[Ono 2016] Ono, E.; Handa, T.; Koeduka, T.; Toyonaga, H.; Tawfik, M.M.; Shiraishi, A.; Murata, J.; Matsui, K. CYP74B24 is the 13-hydroperoxide lyase involved in biosynthesis of green leaf volatiles in tea (Camellia sinensis) (2016), Plant Physiol. Biochem., 98, 112-118 .